RPLP2 (ribosomal protein, large, P2)
Signalling relations curated in SPIKE. Organism: Homo sapiens.

Member of: Ribosomal proteins (family); 60S ribosomal complex (complex)
Interacts with: H2AX (IP) [PMID 20000738]; MAP3K1 (Y2H) [PMID 14743216, 17145710]; NFKB2 (Y2H) [PMID 14743216, 17145710]; KLHL8 (IP) [PMID 16713569]; GRB2 (Y2H) [PMID 17145710]; IKBKG (Y2H) [PMID 14743216, 17145710]; MAP3K14 (Y2H) [PMID 14743216, 17145710]; YWHAZ [PMID 15161933]; PA2G4 (Y2H) [PMID 17145710]; RELB (Y2H) [PMID 14743216, 17145710]